Organism: Rhodopseudomonas palustris (strain BisA53)

Sub-pathway: riboflavin from 2-hydroxy-3-oxobutyl phosphate and 5-amino-6-(D-ribitylamino)uracil
Step 1 of 2: 6,7-dimethyl-8-ribityllumazine synthase, gene ribH (RPE_2812), UniProt Q07MT5, EC 2.5.1.78
  (2S)-2-hydroxy-3-oxobutyl phosphate + 5-amino-6-(D-ribitylamino)uracil = 6,7-dimethyl-8-(1-D-ribityl)lumazine + phosphate + 2 H2O + H(+) [RHEA:26152]
  Function: Catalyzes the formation of 6,7-dimethyl-8-ribityllumazine by condensation of 5-amino-6-(D-ribitylamino)uracil with 3,4-dihydroxy-2-butanone 4-phosphate. This is the penultimate step in the biosynthesis of riboflavin.
  Evidence for the pathway: by sequence model

Pathway: riboflavin biosynthesis (cofactor biosynthesis) in Rhodopseudomonas palustris (strain BisA53).
